Glycerylphosphorylcholine
Pimephales promelas, Comparative Toxicogenomics Database, MeSH D005997

Effects on cell and tissue processes:
- [N-(1,3-dimethylbutyl)-N'-phenyl-p-phenylenediamine quinone affects phospholipid metabolic process] which results in decreased abundance of Glycerylphosphorylcholine, in Liver (PMID 37451416)
- [N-(1,3-dimethylbutyl)-N'-phenyl-p-phenylenediamine quinone affects phospholipid metabolic process] which results in decreased abundance of Glycerylphosphorylcholine, in Gills (PMID 37451416)
